Pathway figure: MAPK Signaling Cascade is a Central Hub in the Regulation of Cell Cycle, Apoptosis and Cytoskeleton Remodeling by Tripeptidyl-Peptidase II
Paper: The MAPK Signaling Cascade is a Central Hub in the Regulation of Cell Cycle, Apoptosis and Cytoskeleton Remodeling by Tripeptidyl-Peptidase II. Ramakrishna Sompallae, et al. Gene Regul Syst Bio. 2008;2:253-265. PMC2733081, F4
Text mining of the figure suggests these Homo sapiens genes: INHBE, ITGA6, PTPRR, RPS6KA3, E2F4, ELK4, SRF, MYC

Caption: KEGG pathway analysis of the differentially regulated genes demonstrates enrichment of components of the MAPK, Focal adhesion and TGF-β signaling. The annotated relationship between the regulated gene products is illustrated as activation (↓) or inhibition (⊥). Genes that are up- and down-regulated in TPPII knockdown cells are indicated by thick and dash-line boarders, respectively.
